ethanol + benzoyl-CoA = ethyl benzoate + CoA
Rhea reaction RHEA:64680

Participants:
- ethanol: CHEBI:16236; formula C2H6O, charge 0; SMILES CCO
- benzoyl-CoA [benzoyl-CoA(4−)]: CHEBI:57369; formula C28H36N7O17P3S, charge -4; SMILES CC(C)(COP(=O)([O-])OP(=O)([O-])OC[C@H]1O[C@@H](n2cnc3c(N)ncnc32)[C@H](O)[C@@H]1OP(=O)([O-])[O-])[C@@H](O)C(=O)NCCC(=O)NCCSC(=O)c1ccccc1
- ethyl benzoate: CHEBI:156074; formula C9H10O2, charge 0; SMILES CCOC(=O)c1ccccc1
- CoA [coenzyme A(4−)]: CHEBI:57287; formula C21H32N7O16P3S, charge -4; SMILES CC(C)(COP(=O)([O-])OP(=O)([O-])OC[C@H]1O[C@@H](n2cnc3c(N)ncnc32)[C@H](O)[C@@H]1OP(=O)([O-])[O-])[C@@H](O)C(=O)NCCC(=O)NCCS
Reaction SMILES (left to right): CCO.CC(C)(COP(=O)([O-])OP(=O)([O-])OC[C@H]1O[C@@H](N2C=NC3=C2N=CN=C3N)[C@H](O)[C@@H]1OP(=O)([O-])[O-])[C@@H](O)C(=O)NCCC(=O)NCCSC(=O)C1=CC=CC=C1>>CCOC(=O)C1=CC=CC=C1.CC(C)(COP(=O)([O-])OP(=O)([O-])OC[C@H]1O[C@@H](N2C=NC3=C2N=CN=C3N)[C@H](O)[C@@H]1OP(=O)([O-])[O-])[C@@H](O)C(=O)NCCC(=O)NCCS
Status: approved, chemically balanced.

Enzymes curated in Swiss-Prot (2 proteins, 2 organisms):
- Actinidia chinensis var. chinensis (Chinese soft-hair kiwi): AT16, Alcohol acyltransferase 16 (A0A2R6Q326; physiological direction left-to-right; experimental; PMID:21450321)
- Actinidia deliciosa (Kiwi): AT1, Alcohol acyltransferase 1 (A0A068BGA5; physiological direction left-to-right; experimental; PMID:21450321)

Literature: PMID:21450321
